Tetrahydrofolate interconversion in Enterobacter sp. (strain 638)

Class: One-carbon metabolism

Member: Bifunctional protein FolD, gene folD (Ent638_0986), UniProt A4W7J0, EC 1.5.1.5, 3.5.4.9
  (6R)-5,10-methylene-5,6,7,8-tetrahydrofolate + NADP(+) = (6R)-5,10-methenyltetrahydrofolate + NADPH [RHEA:22812]
  (6R)-5,10-methenyltetrahydrofolate + H2O = (6R)-10-formyltetrahydrofolate + H(+) [RHEA:23700]
  Evidence for the pathway: by sequence model
Member: Serine hydroxymethyltransferase, gene glyA (Ent638_3036), UniProt A4WDC0, EC 2.1.2.1
  (6R)-5,10-methylene-5,6,7,8-tetrahydrofolate + glycine + H2O = (6S)-5,6,7,8-tetrahydrofolate + L-serine [RHEA:15481]
  Cofactors: pyridoxal 5'-phosphate
  Location: Cytoplasm
  Evidence for the pathway: by sequence model
